Curated chemical-gene interactions, Comparative Toxicogenomics Database (part 35 of 37)
Organism: Homo sapiens

- [NOG protein co-treated with the compound co-treated with dorsomorphin co-treated with 4-(5-benzo(1,3)dioxol-5-yl-4-pyridin-2-yl-1H-imidazol-2-yl)benzamide] results in increased expression of WNT5A mRNA (PMID 27188386)
- [NOG protein co-treated with the compound co-treated with dorsomorphin co-treated with 4-(5-benzo(1,3)dioxol-5-yl-4-pyridin-2-yl-1H-imidazol-2-yl)benzamide] results in increased expression of WNT6 mRNA (PMID 27188386)
- [NOG protein co-treated with the compound co-treated with dorsomorphin co-treated with 4-(5-benzo(1,3)dioxol-5-yl-4-pyridin-2-yl-1H-imidazol-2-yl)benzamide] results in increased expression of WRNIP1 mRNA (PMID 27188386)
- [NOG protein co-treated with the compound co-treated with dorsomorphin co-treated with 4-(5-benzo(1,3)dioxol-5-yl-4-pyridin-2-yl-1H-imidazol-2-yl)benzamide] results in increased expression of WWC1 mRNA (PMID 27188386)
- [NOG protein co-treated with the compound co-treated with dorsomorphin co-treated with 4-(5-benzo(1,3)dioxol-5-yl-4-pyridin-2-yl-1H-imidazol-2-yl)benzamide] results in increased expression of WWOX mRNA (PMID 27188386)
- [NOG protein co-treated with the compound co-treated with dorsomorphin co-treated with 4-(5-benzo(1,3)dioxol-5-yl-4-pyridin-2-yl-1H-imidazol-2-yl)benzamide] results in increased expression of WWTR1 mRNA (PMID 27188386)
- [NOG protein co-treated with the compound co-treated with dorsomorphin co-treated with 4-(5-benzo(1,3)dioxol-5-yl-4-pyridin-2-yl-1H-imidazol-2-yl)benzamide] results in increased expression of XAGE2 mRNA (PMID 27188386)
- [NOG protein co-treated with the compound co-treated with dorsomorphin co-treated with 4-(5-benzo(1,3)dioxol-5-yl-4-pyridin-2-yl-1H-imidazol-2-yl)benzamide] results in increased expression of XCR1 mRNA (PMID 27188386)
- [NOG protein co-treated with the compound co-treated with dorsomorphin co-treated with 4-(5-benzo(1,3)dioxol-5-yl-4-pyridin-2-yl-1H-imidazol-2-yl)benzamide] results in increased expression of XKR4 mRNA (PMID 27188386)
- [NOG protein co-treated with the compound co-treated with dorsomorphin co-treated with 4-(5-benzo(1,3)dioxol-5-yl-4-pyridin-2-yl-1H-imidazol-2-yl)benzamide] results in increased expression of YAP1 mRNA (PMID 27188386)
- [NOG protein co-treated with the compound co-treated with dorsomorphin co-treated with 4-(5-benzo(1,3)dioxol-5-yl-4-pyridin-2-yl-1H-imidazol-2-yl)benzamide] results in increased expression of ZC3HAV1 mRNA (PMID 27188386)
- [NOG protein co-treated with the compound co-treated with dorsomorphin co-treated with 4-(5-benzo(1,3)dioxol-5-yl-4-pyridin-2-yl-1H-imidazol-2-yl)benzamide] results in increased expression of ZDHHC23 mRNA (PMID 27188386)
- [NOG protein co-treated with the compound co-treated with dorsomorphin co-treated with 4-(5-benzo(1,3)dioxol-5-yl-4-pyridin-2-yl-1H-imidazol-2-yl)benzamide] results in increased expression of ZDHHC8BP mRNA (PMID 27188386)
- [NOG protein co-treated with the compound co-treated with dorsomorphin co-treated with 4-(5-benzo(1,3)dioxol-5-yl-4-pyridin-2-yl-1H-imidazol-2-yl)benzamide] results in increased expression of ZFAS1 mRNA (PMID 27188386)
- [NOG protein co-treated with the compound co-treated with dorsomorphin co-treated with 4-(5-benzo(1,3)dioxol-5-yl-4-pyridin-2-yl-1H-imidazol-2-yl)benzamide] results in increased expression of ZFHX3 mRNA (PMID 27188386)
- [NOG protein co-treated with the compound co-treated with dorsomorphin co-treated with 4-(5-benzo(1,3)dioxol-5-yl-4-pyridin-2-yl-1H-imidazol-2-yl)benzamide] results in increased expression of ZFP36L2 mRNA (PMID 27188386)
- [NOG protein co-treated with the compound co-treated with dorsomorphin co-treated with 4-(5-benzo(1,3)dioxol-5-yl-4-pyridin-2-yl-1H-imidazol-2-yl)benzamide] results in increased expression of ZFP3 mRNA (PMID 27188386)
- [NOG protein co-treated with the compound co-treated with dorsomorphin co-treated with 4-(5-benzo(1,3)dioxol-5-yl-4-pyridin-2-yl-1H-imidazol-2-yl)benzamide] results in increased expression of ZFP42 mRNA (PMID 27188386)
- [NOG protein co-treated with the compound co-treated with dorsomorphin co-treated with 4-(5-benzo(1,3)dioxol-5-yl-4-pyridin-2-yl-1H-imidazol-2-yl)benzamide] results in increased expression of ZFPM2 mRNA (PMID 27188386)
- [NOG protein co-treated with the compound co-treated with dorsomorphin co-treated with 4-(5-benzo(1,3)dioxol-5-yl-4-pyridin-2-yl-1H-imidazol-2-yl)benzamide] results in increased expression of ZHX2 mRNA (PMID 27188386)
- [NOG protein co-treated with the compound co-treated with dorsomorphin co-treated with 4-(5-benzo(1,3)dioxol-5-yl-4-pyridin-2-yl-1H-imidazol-2-yl)benzamide] results in increased expression of ZIC3 mRNA (PMID 27188386)
- [NOG protein co-treated with the compound co-treated with dorsomorphin co-treated with 4-(5-benzo(1,3)dioxol-5-yl-4-pyridin-2-yl-1H-imidazol-2-yl)benzamide] results in increased expression of ZMAT4 mRNA (PMID 27188386)
- [NOG protein co-treated with the compound co-treated with dorsomorphin co-treated with 4-(5-benzo(1,3)dioxol-5-yl-4-pyridin-2-yl-1H-imidazol-2-yl)benzamide] results in increased expression of ZNF165 mRNA (PMID 27188386)
- [NOG protein co-treated with the compound co-treated with dorsomorphin co-treated with 4-(5-benzo(1,3)dioxol-5-yl-4-pyridin-2-yl-1H-imidazol-2-yl)benzamide] results in increased expression of ZNF204P mRNA (PMID 27188386)
- [NOG protein co-treated with the compound co-treated with dorsomorphin co-treated with 4-(5-benzo(1,3)dioxol-5-yl-4-pyridin-2-yl-1H-imidazol-2-yl)benzamide] results in increased expression of ZNF233 mRNA (PMID 27188386)
- [NOG protein co-treated with the compound co-treated with dorsomorphin co-treated with 4-(5-benzo(1,3)dioxol-5-yl-4-pyridin-2-yl-1H-imidazol-2-yl)benzamide] results in increased expression of ZNF235 mRNA (PMID 27188386)
- [NOG protein co-treated with the compound co-treated with dorsomorphin co-treated with 4-(5-benzo(1,3)dioxol-5-yl-4-pyridin-2-yl-1H-imidazol-2-yl)benzamide] results in increased expression of ZNF540 mRNA (PMID 27188386)
- [NOG protein co-treated with the compound co-treated with dorsomorphin co-treated with 4-(5-benzo(1,3)dioxol-5-yl-4-pyridin-2-yl-1H-imidazol-2-yl)benzamide] results in increased expression of ZNF600 mRNA (PMID 27188386)
- [NOG protein co-treated with the compound co-treated with dorsomorphin co-treated with 4-(5-benzo(1,3)dioxol-5-yl-4-pyridin-2-yl-1H-imidazol-2-yl)benzamide] results in increased expression of ZNF750 mRNA (PMID 27188386)
- [NOG protein co-treated with the compound co-treated with dorsomorphin co-treated with 4-(5-benzo(1,3)dioxol-5-yl-4-pyridin-2-yl-1H-imidazol-2-yl)benzamide] results in increased expression of ZNF804A mRNA (PMID 27188386)
- [NOG protein co-treated with the compound co-treated with dorsomorphin co-treated with 4-(5-benzo(1,3)dioxol-5-yl-4-pyridin-2-yl-1H-imidazol-2-yl)benzamide] results in increased expression of ZNF83 mRNA (PMID 27188386)
- [NOG protein co-treated with the compound co-treated with dorsomorphin co-treated with 4-(5-benzo(1,3)dioxol-5-yl-4-pyridin-2-yl-1H-imidazol-2-yl)benzamide] results in increased expression of ZNG1A mRNA (PMID 27188386)
- [NOG protein co-treated with the compound co-treated with dorsomorphin co-treated with 4-(5-benzo(1,3)dioxol-5-yl-4-pyridin-2-yl-1H-imidazol-2-yl)benzamide] results in increased expression of ZSCAN12 mRNA (PMID 27188386)
- [NOG protein co-treated with the compound co-treated with dorsomorphin co-treated with 4-(5-benzo(1,3)dioxol-5-yl-4-pyridin-2-yl-1H-imidazol-2-yl)benzamide] results in increased expression of ZYG11A mRNA (PMID 27188386)
- the compound inhibits the reaction [Cyclophosphamide results in decreased expression of NOTCH1 protein] (PMID 34658283)
- [Hydralazine co-treated with the compound] results in increased expression of NOVA1 mRNA (PMID 17183730)
- [Hydralazine co-treated with the compound] results in increased expression of NPAS3 mRNA (PMID 17183730)
- [Hydralazine co-treated with the compound] results in increased expression of NPDC1 mRNA (PMID 17183730)
- [Hydralazine co-treated with the compound] results in increased expression of NPHP4 mRNA (PMID 17183730)
- [Hydralazine co-treated with the compound] results in increased expression of NPR1 mRNA (PMID 17183730)
- the compound inhibits the reaction [Colforsin results in decreased expression of NR0B1 mRNA] (PMID 20726872)
- [Hydralazine co-treated with the compound] results in increased expression of NR1H3 mRNA (PMID 17183730)
- NR1H3 protein affects the reaction [the compound results in increased expression of SCD mRNA] (PMID 30003287)
- NR1H3 protein affects the reaction [the compound results in increased expression of SREBF1 mRNA] (PMID 30003287)
- NR1H3 protein promotes the reaction [the compound results in increased expression of SREBF1 mRNA] (PMID 30003287)
- [Hydralazine co-treated with the compound] results in increased expression of NR2C2 mRNA (PMID 17183730)
- [Hydralazine co-treated with the compound] results in increased expression of NR3C1 mRNA (PMID 17183730)
- [Hydralazine co-treated with the compound] results in increased expression of NREP mRNA (PMID 17183730)
- [Hydralazine co-treated with the compound] results in increased expression of NRXN2 mRNA (PMID 17183730)
- [Hydralazine co-treated with the compound] results in increased expression of NSDHL mRNA (PMID 17183730)
- [Hydralazine co-treated with the compound] results in increased expression of NSFL1C mRNA (PMID 17183730)
- [Hydralazine co-treated with the compound] results in increased expression of NSUN4 mRNA (PMID 17183730)
- [Hydralazine co-treated with the compound] results in increased expression of NTAN1 mRNA (PMID 17183730)
- [Hydralazine co-treated with the compound] results in decreased expression of NTSR2 mRNA (PMID 17183730)
- [Hydralazine co-treated with the compound] results in increased expression of NUDC mRNA (PMID 17183730)
- [Hydralazine co-treated with the compound] results in decreased expression of NUDT7 mRNA (PMID 17183730)
- [Hydralazine co-treated with the compound] results in increased expression of NUMB mRNA (PMID 17183730)
- [Hydralazine co-treated with the compound] results in increased expression of NUP153 mRNA (PMID 17183730)
- [Hydralazine co-treated with the compound] results in increased expression of NUPR1 mRNA (PMID 17183730)
- [Hydralazine co-treated with the compound] results in increased expression of NXPH3 mRNA (PMID 17183730)
- [Hydralazine co-treated with the compound] results in increased expression of OAZ1 mRNA (PMID 17183730)
- [Hydralazine co-treated with the compound] results in increased expression of OBSCN mRNA (PMID 17183730)
- [Hydralazine co-treated with the compound] results in increased expression of OCIAD2 mRNA (PMID 17183730)
- [Hydralazine co-treated with the compound] results in decreased expression of OFCC1 mRNA (PMID 17183730)
- [Hydralazine co-treated with the compound] results in increased expression of OGA mRNA (PMID 17183730)
- [Hydralazine co-treated with the compound] results in increased expression of OGG1 mRNA (PMID 17183730)
- [Hydralazine co-treated with the compound] results in increased expression of OGT mRNA (PMID 17183730)
- [Hydralazine co-treated with the compound] results in increased expression of OPA1 mRNA (PMID 17183730)
- [Hydralazine co-treated with the compound] results in decreased expression of OPRD1 mRNA (PMID 17183730)
- [Hydralazine co-treated with the compound] results in increased expression of OR9I1 mRNA (PMID 17183730)
- OTC affects the susceptibility to the compound (PMID 10227223, 9598692)
- the compound inhibits the reaction [[4-(5-benzo(1,3)dioxol-5-yl-4-pyridin-2-yl-1H-imidazol-2-yl)benzamide co-treated with LDN 193189] results in increased expression of OTX2 mRNA] (PMID 32949729)
- [Hydralazine co-treated with the compound] results in increased expression of P2RX3 mRNA (PMID 17183730)
- [Hydralazine co-treated with the compound] results in increased expression of PABPC1L2B mRNA (PMID 17183730)
- [Hydralazine co-treated with the compound] results in increased expression of PAFAH1B3 mRNA (PMID 17183730)
- [Hydralazine co-treated with the compound] results in increased expression of PARK7 mRNA (PMID 17183730)
- [Hydralazine co-treated with the compound] results in increased expression of PARP1 mRNA (PMID 17183730)
- [Hydralazine co-treated with the compound] results in increased expression of PARP14 mRNA (PMID 17183730)
- [Hydralazine co-treated with the compound] results in increased expression of PART1 mRNA (PMID 17183730)
- [Hydralazine co-treated with the compound] results in increased expression of PASD1 mRNA (PMID 17183730)
- [Hydralazine co-treated with the compound] results in increased expression of PBX2 mRNA (PMID 17183730)
- [Hydralazine co-treated with the compound] results in increased expression of PCBD1 mRNA (PMID 17183730)
- [Hydralazine co-treated with the compound] results in increased expression of PCCB mRNA (PMID 17183730)
- [Hydralazine co-treated with the compound] results in increased expression of PCDH15 mRNA (PMID 17183730)
- [Hydralazine co-treated with the compound] results in increased expression of PCDHB19P mRNA (PMID 17183730)
- [Hydralazine co-treated with the compound] results in increased expression of PEBP4 mRNA (PMID 17183730)
- [Hydralazine co-treated with the compound] results in increased expression of PFKFB4 mRNA (PMID 17183730)
- [Hydralazine co-treated with the compound] results in increased expression of PFN1 mRNA (PMID 17183730)
- [Hydralazine co-treated with the compound] results in increased expression of PGAM2 mRNA (PMID 17183730)
- [Hydralazine co-treated with the compound] results in increased expression of PGM1 mRNA (PMID 17183730)
- the compound promotes the reaction [Estradiol results in increased expression of PGR mRNA] (PMID 19772891)
- [Hydralazine co-treated with the compound] results in increased expression of PHB1 mRNA (PMID 17183730)
- [Hydralazine co-treated with the compound] results in decreased expression of PHC1 mRNA (PMID 17183730)
- [Hydralazine co-treated with the compound] results in increased expression of PHC2 mRNA (PMID 17183730)
- [Hydralazine co-treated with the compound] results in increased expression of PHF24 mRNA (PMID 17183730)
- [Hydralazine co-treated with the compound] results in increased expression of PIGS mRNA (PMID 17183730)
- [Hydralazine co-treated with the compound] results in increased expression of PIP mRNA (PMID 17183730)
- [Hydralazine co-treated with the compound] results in increased expression of PLAC4 mRNA (PMID 17183730)
- [Hydralazine co-treated with the compound] results in increased expression of PLCG1 mRNA (PMID 17183730)
- [Hydralazine co-treated with the compound] results in increased expression of PLRG1 mRNA (PMID 17183730)
- [Hydralazine co-treated with the compound] results in increased expression of PLXDC1 mRNA (PMID 17183730)
- [Hydralazine co-treated with the compound] results in increased expression of PMM2 mRNA (PMID 17183730)
- [Hydralazine co-treated with the compound] results in increased expression of PMVK mRNA (PMID 17183730)
- [Hydralazine co-treated with the compound] results in increased expression of POLE4 mRNA (PMID 17183730)
- POLG gene SNP results in increased susceptibility to the compound (PMID 18716558)
- POLG protein mutant form results in increased susceptibility to the compound (PMID 20138553)
- [Hydralazine co-treated with the compound] results in increased expression of POLR1HASP mRNA (PMID 17183730)
- [Hydralazine co-treated with the compound] results in increased expression of POLR2J2 mRNA (PMID 17183730)
- [Hydralazine co-treated with the compound] results in increased expression of POLR2L mRNA (PMID 17183730)
- [Hydralazine co-treated with the compound] results in increased expression of POP5 mRNA (PMID 17183730)
- the compound inhibits the reaction [[4-(5-benzo(1,3)dioxol-5-yl-4-pyridin-2-yl-1H-imidazol-2-yl)benzamide co-treated with LDN 193189] results in decreased expression of POU5F1 mRNA] (PMID 32949729)
- the compound binds to and results in increased activity of PPARA protein (PMID 24489787)
- the compound binds to and results in increased activity of PPARD protein (PMID 24489787)
- the compound binds to and results in increased activity of PPARG protein (PMID 24489787)
- [Hydralazine co-treated with the compound] results in increased expression of PPIAL4A mRNA (PMID 17183730)
- [Hydralazine co-treated with the compound] results in increased expression of PPIL4 mRNA (PMID 17183730)
- [Hydralazine co-treated with the compound] results in increased expression of PPP1R12A mRNA (PMID 17183730)
- [Hydralazine co-treated with the compound] results in increased expression of PPP1R9A mRNA (PMID 17183730)
- [Hydralazine co-treated with the compound] results in increased expression of PPP2R1B mRNA (PMID 17183730)
- [Hydralazine co-treated with the compound] results in increased expression of PRB3 mRNA (PMID 17183730)
- [Hydralazine co-treated with the compound] results in increased expression of PRKACG mRNA (PMID 17183730)
- [Hydralazine co-treated with the compound] results in increased expression of PRKCSH mRNA (PMID 17183730)
- [Hydralazine co-treated with the compound] results in increased expression of PRKG1 mRNA (PMID 17183730)
- [[Decitabine co-treated with the compound] affects the methylation of PROM1 promoter] which affects the expression of PROM1 mRNA (PMID 18679414, 18679414)
- [the compound affects the methylation of PROM1 promoter] which affects the expression of PROM1 mRNA (PMID 18679414, 18679414)
- [Hydralazine co-treated with the compound] results in increased expression of PROM2 mRNA (PMID 17183730)
- [Hydralazine co-treated with the compound] results in increased expression of PRPF18 mRNA (PMID 17183730)
- [Hydralazine co-treated with the compound] results in increased expression of PRR13 mRNA (PMID 17183730)
- [Hydralazine co-treated with the compound] results in increased expression of PRTFDC1 mRNA (PMID 17183730)
- [Hydralazine co-treated with the compound] results in increased expression of PSD3 mRNA (PMID 17183730)
- [Hydralazine co-treated with the compound] results in increased expression of PSMA2 mRNA (PMID 17183730)
- [Hydralazine co-treated with the compound] results in increased expression of PSMA4 mRNA (PMID 17183730)
- [Hydralazine co-treated with the compound] results in increased expression of PSMB1 mRNA (PMID 17183730)
- [Hydralazine co-treated with the compound] results in increased expression of PSMB2 mRNA (PMID 17183730)
- [Hydralazine co-treated with the compound] results in increased expression of PSMB3 mRNA (PMID 17183730)
- [Hydralazine co-treated with the compound] results in increased expression of PSMB6 mRNA (PMID 17183730)
- [Hydralazine co-treated with the compound] results in increased expression of PSMB9 mRNA (PMID 17183730)
- [Hydralazine co-treated with the compound] results in increased expression of PSMC6 mRNA (PMID 17183730)
- [Hydralazine co-treated with the compound] results in increased expression of PSMD1 mRNA (PMID 17183730)
- [Hydralazine co-treated with the compound] results in decreased expression of PSMD3 mRNA (PMID 17183730)
- [Hydralazine co-treated with the compound] results in increased expression of PSMD4 mRNA (PMID 17183730)
- [Hydralazine co-treated with the compound] results in increased expression of PSMD8 mRNA (PMID 17183730)
- [Hydralazine co-treated with the compound] results in increased expression of PSMG3 mRNA (PMID 17183730)
- [Hydralazine co-treated with the compound] results in increased expression of PTK2B mRNA (PMID 17183730)
- [Hydralazine co-treated with the compound] results in increased expression of PTMA mRNA (PMID 17183730)
- [Hydralazine co-treated with the compound] results in increased expression of PTPRJ mRNA (PMID 17183730)
- [Hydralazine co-treated with the compound] results in increased expression of PUF60 mRNA (PMID 17183730)
- [Hydralazine co-treated with the compound] results in increased expression of PUM1 mRNA (PMID 17183730)
- [Hydralazine co-treated with the compound] results in increased expression of PYCARD mRNA (PMID 17183730)
- [Hydralazine co-treated with the compound] results in increased expression of PYCR3 mRNA (PMID 17183730)
- [Hydralazine co-treated with the compound] results in increased expression of RAB13 mRNA (PMID 17183730)
- [Hydralazine co-treated with the compound] results in increased expression of RAB1A mRNA (PMID 17183730)
- [Hydralazine co-treated with the compound] results in increased expression of RAB30 mRNA (PMID 17183730)
- [Hydralazine co-treated with the compound] results in increased expression of RAB3A mRNA (PMID 17183730)
- [Hydralazine co-treated with the compound] results in increased expression of RAB3D mRNA (PMID 17183730)
- [Hydralazine co-treated with the compound] results in increased expression of RAB6A mRNA (PMID 17183730)
- [Hydralazine co-treated with the compound] results in increased expression of RABEP2 mRNA (PMID 17183730)
- [Hydralazine co-treated with the compound] results in increased expression of RABGEF1 mRNA (PMID 17183730)
- [Hydralazine co-treated with the compound] results in increased expression of RAD21 mRNA (PMID 17183730)
- [Hydralazine co-treated with the compound] results in increased expression of RALGDS mRNA (PMID 17183730)
- [Hydralazine co-treated with the compound] results in increased expression of RALGPS1 mRNA (PMID 17183730)
- [Hydralazine co-treated with the compound] results in increased expression of RAP1A mRNA (PMID 17183730)
- [Hydralazine co-treated with the compound] results in increased expression of RBL1 mRNA (PMID 17183730)
- [Hydralazine co-treated with the compound] results in increased expression of RBM22 mRNA (PMID 17183730)
- [Hydralazine co-treated with the compound] results in increased expression of RBM4 mRNA (PMID 17183730)
- [Hydralazine co-treated with the compound] results in increased expression of RCL1 mRNA (PMID 17183730)
- [Hydralazine co-treated with the compound] results in increased expression of REEP4 mRNA (PMID 17183730)
- [Hydralazine co-treated with the compound] results in decreased expression of REG1A mRNA (PMID 17183730)
- the compound inhibits the reaction [lipopolysaccharide, Escherichia coli O111 B4 results in increased localization of and results in increased activity of RELA protein] (PMID 10700573)
- [Hydralazine co-treated with the compound] results in increased expression of RER1 mRNA (PMID 17183730)
- [Hydralazine co-treated with the compound] results in increased expression of RFX1 mRNA (PMID 17183730)
- [Hydralazine co-treated with the compound] results in increased expression of RGS7BP mRNA (PMID 17183730)
- [Hydralazine co-treated with the compound] results in increased expression of RGS9 mRNA (PMID 17183730)
- [Hydralazine co-treated with the compound] results in increased expression of RGS9BP mRNA (PMID 17183730)
- [Hydralazine co-treated with the compound] results in increased expression of RIN3 mRNA (PMID 17183730)
- [Hydralazine co-treated with the compound] results in increased expression of RINL mRNA (PMID 17183730)
- [Hydralazine co-treated with the compound] results in increased expression of RIPK1 mRNA (PMID 17183730)
- [Hydralazine co-treated with the compound] results in increased expression of RIPPLY1 mRNA (PMID 17183730)
- [Hydralazine co-treated with the compound] results in increased expression of RMND5B mRNA (PMID 17183730)
- [Hydralazine co-treated with the compound] results in increased expression of RNF152 mRNA (PMID 17183730)
- [Hydralazine co-treated with the compound] results in increased expression of RNF187 mRNA (PMID 17183730)
- [Hydralazine co-treated with the compound] results in increased expression of ROBO2 mRNA (PMID 17183730)
- [Hydralazine co-treated with the compound] results in increased expression of ROMO1 mRNA (PMID 17183730)
- [Hydralazine co-treated with the compound] results in increased expression of RPL10A mRNA (PMID 17183730)
- [Hydralazine co-treated with the compound] results in increased expression of RPL13 mRNA (PMID 17183730)
- [Hydralazine co-treated with the compound] results in increased expression of RPL17 mRNA (PMID 17183730)
- [Hydralazine co-treated with the compound] results in increased expression of RPL18A mRNA (PMID 17183730)
- [Hydralazine co-treated with the compound] results in increased expression of RPL23A mRNA (PMID 17183730)
- [Hydralazine co-treated with the compound] results in increased expression of RPL24 mRNA (PMID 17183730)
- [Hydralazine co-treated with the compound] results in increased expression of RPL26 mRNA (PMID 17183730)
- [Hydralazine co-treated with the compound] results in increased expression of RPL27 mRNA (PMID 17183730)
- [Hydralazine co-treated with the compound] results in increased expression of RPL31 mRNA (PMID 17183730)
- [Hydralazine co-treated with the compound] results in increased expression of RPL34 mRNA (PMID 17183730)
- [Hydralazine co-treated with the compound] results in increased expression of RPL36 mRNA (PMID 17183730)
- [Hydralazine co-treated with the compound] results in increased expression of RPL37A mRNA (PMID 17183730)
- [Hydralazine co-treated with the compound] results in increased expression of RPL37P6 mRNA (PMID 17183730)
- [Hydralazine co-treated with the compound] results in increased expression of RPL39 mRNA (PMID 17183730)
- [Hydralazine co-treated with the compound] results in increased expression of RPL41 mRNA (PMID 17183730)
- [Hydralazine co-treated with the compound] results in increased expression of RPL7 mRNA (PMID 17183730)
- [Hydralazine co-treated with the compound] results in increased expression of RPLP1 mRNA (PMID 17183730)
- [Hydralazine co-treated with the compound] results in increased expression of RPP21 mRNA (PMID 17183730)
- [Hydralazine co-treated with the compound] results in increased expression of RPS11 mRNA (PMID 17183730)
- [Hydralazine co-treated with the compound] results in increased expression of RPS12 mRNA (PMID 17183730)
- [Hydralazine co-treated with the compound] results in increased expression of RPS19BP1 mRNA (PMID 17183730)
- [Hydralazine co-treated with the compound] results in increased expression of RPS2 mRNA (PMID 17183730)
- [Hydralazine co-treated with the compound] results in increased expression of RPS27 mRNA (PMID 17183730)
- [Hydralazine co-treated with the compound] results in increased expression of RPS27A mRNA (PMID 17183730)
- [Hydralazine co-treated with the compound] results in decreased expression of RPS4Y1 mRNA (PMID 17183730)
- [Hydralazine co-treated with the compound] results in increased expression of RPS6KA5 mRNA (PMID 17183730)
- [Hydralazine co-treated with the compound] results in increased expression of RPS9 mRNA (PMID 17183730)
- [Hydralazine co-treated with the compound] results in increased expression of RSPO4 mRNA (PMID 17183730)
- [Hydralazine co-treated with the compound] results in increased expression of RSRP1 mRNA (PMID 17183730)
- [Hydralazine co-treated with the compound] results in increased expression of RTN4RL1 mRNA (PMID 17183730)
- [Hydralazine co-treated with the compound] results in increased expression of RWDD1 mRNA (PMID 17183730)
- [Hydralazine co-treated with the compound] results in increased expression of RXRG mRNA (PMID 17183730)
- [Hydralazine co-treated with the compound] results in increased expression of S100A6 mRNA (PMID 17183730)
- [Hydralazine co-treated with the compound] results in decreased expression of S100A8 mRNA (PMID 17183730)
- [Hydralazine co-treated with the compound] results in increased expression of S100PBP mRNA (PMID 17183730)
- [Hydralazine co-treated with the compound] results in increased expression of SAMD4A mRNA (PMID 17183730)
- [Hydralazine co-treated with the compound] results in increased expression of SAMM50 mRNA (PMID 17183730)
- [Hydralazine co-treated with the compound] results in increased expression of SARAF mRNA (PMID 17183730)
- [Hydralazine co-treated with the compound] results in increased expression of SCAP mRNA (PMID 17183730)
- [Hydralazine co-treated with the compound] results in increased expression of SCARF1 mRNA (PMID 17183730)
- [Hydralazine co-treated with the compound] results in decreased expression of SCML1 mRNA (PMID 17183730)
- [Hydralazine co-treated with the compound] results in increased expression of SCNN1B mRNA (PMID 17183730)
- [Hydralazine co-treated with the compound] results in increased expression of SCRN2 mRNA (PMID 17183730)
- [Hydralazine co-treated with the compound] results in increased expression of SDF2L1 mRNA (PMID 17183730)
- [Hydralazine co-treated with the compound] results in increased expression of SDHAF3 mRNA (PMID 17183730)
- [Hydralazine co-treated with the compound] results in increased expression of SEC11C mRNA (PMID 17183730)
- [Hydralazine co-treated with the compound] results in increased expression of SEC31A mRNA (PMID 17183730)
- [Hydralazine co-treated with the compound] results in increased expression of SELENOW mRNA (PMID 17183730)
- [Hydralazine co-treated with the compound] results in decreased expression of SELPLG mRNA (PMID 17183730)
- [Hydralazine co-treated with the compound] results in increased expression of SEMA4A mRNA (PMID 17183730)
- [Hydralazine co-treated with the compound] results in increased expression of SEPTIN2 mRNA (PMID 17183730)
- [Hydralazine co-treated with the compound] results in increased expression of SERP2 mRNA (PMID 17183730)
- [Hydralazine co-treated with the compound] results in increased expression of SERPING1 mRNA (PMID 17183730)
- [Hydralazine co-treated with the compound] results in increased expression of SERTAD2 mRNA (PMID 17183730)
- [Hydralazine co-treated with the compound] results in increased expression of SF1 mRNA (PMID 17183730)
- [Hydralazine co-treated with the compound] results in increased expression of SF3B6 mRNA (PMID 17183730)

Compound: Valproic Acid (MeSH D014635)
